Regulated operon: ykvI
Species: Bacillus subtilis 168
Database: DBTBS 4.1

Genes
Genes Synonyms Direction Genome position Function COG ID
ykvI
+ 1438092..1439135 COG3949S

Operon evidence: Genome analysis
Reference: Eichenberger P, et al. (2003)

Promoters

Binding factor Regulation Location Absolute position Binding seq.(cis-element) Experimental evidence
SigE Promoter -34:+9 1438012..1438054 TTCGTCTTTTCAAGGAACTTGTCTCATAGGTTATAAAAAGGCA Eichenberger P, et al. (2003): AR, 5'-RACE-PCR

Terminator

Terminator sequence Absolute position Position from stop codon Free energy [kcal/mol] Downstream of
GACGAGCTGTATCCTTGGATACGGCCTTTTTTATGTTTTTC
     >>>>>>>>    <<<<<<<<
1439319..1439338
184..203
-14.7
ykvI
